MNXR203105: reaction in the MetaNetX namespace

Reaction: (E)-4-coumarate (MNXM1370019) + N2 (MNXM51036) + NADP(+) (MNXM5) = (E)-3-diazocoumarate (MNXM1410612) + NADPH (MNXM738702)
Mass and charge balanced.

The same reaction in each source database:
- Rhea 79959: (E)-3-diazocoumarate + NADPH = N2 + (E)-4-coumarate + NADP(+)
